MetaCyc pathway: 2-hydroxyparaconate and itatartarate biosynthesis

2 reactions in ModelSEED biochemistry, ordered through shared intermediates.

1. rxn48503 | unnamed reaction | O2 + Itaconate + Reduced flavin <=> H2O + Flavin + 2-hydroxyparaconate
2. rxn46272 | unnamed reaction | O2 + 2-hydroxyparaconate => 2 H+ + itatartarate

Classes: Secondary Metabolite Biosynthesis